Extracellular Vesicle-Mediated Mitochondrial Reprogramming in Cancer
Extracellular Vesicle-Mediated Mitochondrial Reprogramming in Cancer. Roger Carles-Fontana, et al. Cancers (Basel). 2022 Apr;14(8):1865. PMC9032679, F3

EV modulation of mitochondria and its effects in the context of hallmarks of cancer. Cancer cells generate tumor-derived EVs (TEVs) that alter the mitochondrial behavior of different cell types of the tumor microenvironment to support cancer progression, invasion, and survival. Through these effects, TEVs are mediators of several of the hallmarks of cancer such as: (A) dysregulation of cellular energetics: cancer cells can induce the release of metabolites from CAFs and adipocytes to be used for cancer cell biosynthesis and FAO; (B) avoiding immune destruction: TEVs can induce immunosuppression by inducing M2 polarization in macrophages or T cell apoptosis via the mitochondrial intrinsic pathway; (C) promoting cell motility and facilitating invasiveness: increased FAO leads to an intracellular trafficking of mitochondria towards edge protrusions facilitating their migration. At the same time, they can induce mitochondrial apoptosis in endothelial barrier cells to permit intravasation; (D) resisting cell death: alterations in Bcl-2 family members leads to inhibition of mitochondrial apoptosis resulting in chemotherapy resistance and angiogenesis. Abbreviations used: OXPHOS: oxidative phosphorylation. TCA: tricarboxylic acid cycle. FAO: fatty acid metabolism. UCP1: uncoupling protein 1. MSC: mesenchymal stem cell. Labels in bold represent mitochondria-related elements and processes. The colors of the EVs reflect those of the parental cell that produced them. The colors of the text borders reflect the cells where the indicated processes take place. Figure created with BioRender.com (accessed on 31 March 2022).
